cattlecin biosynthetic gene cluster from Streptomyces cattleya NRRL 8057 = DSM 46488 (MIBiG BGC0001539)

Organism: Streptomyces cattleya NRRL 8057 = DSM 46488 (NCBI taxon 1003195)
Biosynthetic class: ribosomal, RiPP
Locus: FQ859185.1, positions 77019-79728
Annotation: completeness unknown, quality questionable.

Compounds
cattlecin: C131H139N33O32, 2686.0264 Da; SMILES C1[C@H](NC(=O)[C@@H](NC(=O)[C@@H](NC(=O)[C@@H](NC(=O)CNC(=O)[C@@H](NC(=O)[C@@H](NC(=O)[C@@H](NC(=O)[C@@H](NC1=O)CO)CC2=CC=C(C=C2)O)CC3=CN=CN3)CC4=CNC5=CC=CC=C54)CC(=O)O)CC6=CC=C(C=C6)O)CC7=CN=CN7)C(=O)N[C@@H](CC8=CNC9=CC=CC=C98)C(=O)N[C@@H](CC1=CN=CN1)C(=O)N[C@@H](CC1=CN=CN1)C(=O)NCC(=O)N[C@@H](CC1=CNC2=CC=CC=C21)C(=O)N[C@@H](CC1=CC=C(C=C1)O)C(=O)NCC(=O)N[C@@H](CC1=CNC2=CC=CC=C21)C(=O)N[C@@H](CC1=CNC2=CC=CC=C21)C(=O)N[C@@H](CC(=O)O)C(=O)N[C@@H](CC(=O)O)C(=O)O; database ids pubchem:124080859

Genes, in cluster order
SCAT_0074 (CCB72812.1; 44 aa, + strand): conserved protein of unknown function
asnH (SCAT_0075, CCB72813.1; 605 aa, + strand): putative asparagine synthetase. predicted role: biosynthetic; domains Asn_synthase
SCAT_0076 (CCB72814.1; 67 aa, + strand): conserved protein of unknown function. predicted role: biosynthetic, additional; domains PF05402, Stand_Alone_Lasso_RRE
SCAT_0077 (CCB72815.1; 143 aa, + strand): conserved protein of unknown function. predicted role: biosynthetic; domains PF13471

References: doi:10.1007/s13765-017-0268-x, PMID 28244986